Organism: Homo sapiens
Source: CollecTRI2
Regulator class: candidate transcription cofactor
Content: signed links from curated resources and from text mining of abstracts (ExTRI2); counts in brackets are statements of an increase or a decrease

Activated targets (8):
- AR (androgen receptor): ExTRI2 (3 up, 0 down); PMID 28511652
- ATM (ATM serine/threonine kinase): ExTRI2 (2 up, 0 down); PMID 30804473
- BAX (BCL2 associated X, apoptosis regulator): ExTRI2 (3 up, 0 down); PMID 12545155, 28454301, 29855536
- CASP3 (caspase 3): ExTRI2; PMID 29855536
- CDKN1A (cyclin dependent kinase inhibitor 1A): ExTRI2 (3 up, 0 down); PMID 12545155, 14522900, 28454301
- FAS (Fas cell surface death receptor): ExTRI2; PMID 16520380
- NPPA (natriuretic peptide A): ExTRI2; PMID 25151306
- NPPB (natriuretic peptide B): ExTRI2; PMID 25151306

Repressed targets (4):
- AKT1 (AKT serine/threonine kinase 1): ExTRI2; PMID 29855536, 34007308
- BCL2 (BCL2 apoptosis regulator): ExTRI2; PMID 29855536
- CCND1 (cyclin D1): ExTRI2; PMID 29855536
- PCNA (proliferating cell nuclear antigen): ExTRI2; PMID 29855536

Regulator: ING3 (inhibitor of growth family member 3)
